Relations of Homo sapiens jasmonate(1-) in HumanCyc, through Pathway Commons
The pairs below are inferred automatically from reactions and complexes. Any citations are for those, not for the pair itself.

jasmonate(1-) is produced from (+)-7-isojasmonate; (-)-methyl jasmonate.